Pathway figure: In Silico Genomic and Metabolic Atlas of Limosilactobacillus reuteri DSM 20016: An Insight into Human Health
Paper: In Silico Genomic and Metabolic Atlas of Limosilactobacillus reuteri DSM 20016: An Insight into Human Health. Paisleigh Smythe, et al. Microorganisms. 2022 Jul;10(7):1341. PMC9320016, F22

Caption: Completed pathway showing synthesis of cofactors NAD+ and NADP+ and also indicating the pathway between nicotinate and nicotinamide, suggesting the bacteria can convert between these two states.
